Reaction: (4R,5S)-4,5,6-Trihydroxy-2,3-dioxohexanoate + H2O <=> L-Xylonate + CO2
KEGG reaction R04515

## Equation
(4R,5S)-4,5,6-Trihydroxy-2,3-dioxohexanoate + H2O <=> L-Xylonate + CO2

## Compounds
H2O (C00001, H2O)
CO2 (C00011, CO2)
(4R,5S)-4,5,6-Trihydroxy-2,3-dioxohexanoate (C04575, C6H8O7)
L-Xylonate (C05411, C5H10O6)

## Substrate-product pairs
(4R,5S)-4,5,6-Trihydroxy-2,3-dioxohexanoate / L-Xylonate (RC01170)

## Pathways
Pentose and glucuronate interconversions (map00040)
Ascorbate and aldarate metabolism (map00053)

## Enzymes
(EC 4.1.1.-)

## Comment
see R04784
